Wfikkn1 (MGI:MGI:2670967)
Organism: Mus musculus
Type: Gene Ontology causal activity model

Annotated activities:
- Wfikkn1 acts causally upstream of or within skeletal system development [genetic interaction: PMID 24019467]
- Wfikkn1 acts causally upstream of or within negative regulation of protein binding [direct assay: PMID 24019467]
- Wfikkn1 acts causally upstream of or within muscle cell development [mutant phenotype: PMID 24019467]
- Wfikkn1 acts causally upstream of or within negative regulation of DNA binding [direct assay: PMID 24019467]
- Wfikkn1 acts causally upstream of or within roof of mouth development [genetic interaction: PMID 24019467]
- Wfikkn1 acts causally upstream of or within negative regulation of proteolysis [sequence orthology: GO_REF:0000008]
- Wfikkn1 has protein binding [physical interaction: PMID 24019467]
Other statements:
- Wfikkn1 (located in extracellular region) [direct assay: PMID 24019467]